Selenocysteinyl-tRNA(Sec) biosynthesis in Acinetobacter baumannii (strain AB0057)

Class: Aminoacyl-tRNA biosynthesis

Sub-pathway: L-seryl-tRNA(Sec) from L-serine and tRNA(Sec)
Step 1 of 1: Serine--tRNA ligase, gene serS (AB57_3147), UniProt B7I6V5, EC 6.1.1.11
  tRNA(Ser) + L-serine + ATP = L-seryl-tRNA(Ser) + AMP + diphosphate + H(+) [RHEA:12292]
  tRNA(Sec) + L-serine + ATP = L-seryl-tRNA(Sec) + AMP + diphosphate + H(+) [RHEA:42580]
  Location: Cytoplasm
  Evidence for the pathway: by sequence model
